Organism: Homo sapiens
Source: CPAD, pathway

Members (104):
AIM2, AURKA, BAP1, BAX, BCAR1, BCL2, BMI1, BMP2, BRD4, BSG, BTG2, CCL5, CD274, CD38, CDKN1B, CEACAM6, CXCL10, CXCL8, CXCR3, EGFR, EIF3D, EMP3, ERBB3, F2RL1, FAM9C, FASN, FGF7, FHIT, FOSL1, FOXO1, GAB1, GABARAPL1, GDF2, GPER1, GPSM2, HSPB8, ID1, IFNB1, IGF1, IL6, IL7, ILK, ING5, INPP4B, JARID2, KIF2A, KITLG, LASP1, LEP, LGR4
LRRC3B, LZTS1, MACC1, MIF, MT1G, MTDH, NOTCH3, NTN1, PAWR, PBXIP1, PCDH10, PDCD4, PIK3R1, PLA2G1B, PLK1, PRNP, PROM1, PTEN, PTGS2, PTK2, PTK2B, PTP4A1, PTP4A3, RAB10, SALL4, SASH1, SEMA3B, SHH, SIRT3, SIX4, SLC25A5, SLC3A2, SOX2, SP1, SPHK1, SPOCK1, SPP1, SQSTM1, SRPK1, TACSTD2, TGFA, TNFAIP8L2, TNFRSF1B, TNFSF13, TPD52, TRIM24, TRIM59, UBE2T, VEGFA, WDR26
YBX1, YES1, ZBTB7A, ZNF143

Category: PI3K-Akt signaling pathway